Pathway figure: Schematic diagram demonstrating speculated roles of ER stress signaling pathways in diabetic cardiomyopathy. Firstly, under pathological condition of hyperglycemia in myocytes, ROS is generated by glucose oxidation in mitochondria
Paper: Protein kinase RNA- like endoplasmic reticulum kinase (PERK) signaling pathway plays a major role in reactive oxygen species (ROS)- mediated endoplasmic reticulum stress- induced apoptosis in diabetic cardiomyopathy. Zhong-Wei Liu, et al. Cardiovasc Diabetol. 2013;12:158-158. PMC4176998, Figure 9
Automatic matches of the figure's words to Homo sapiens gene names (unchecked): ATF6, EIF2A, TRAF2, ATF4

Caption: Schematic diagram demonstrating speculated roles of ER stress signaling pathways in diabetic cardiomyopathy. Firstly, under pathological condition of hyperglycemia in myocytes, ROS is generated by glucose oxidation in mitochondria. Then ROS is released to ER and sensed by three independent ER stress sensors- ATF6, IER1 and PERK to induce ER stress. Under excessive ER stress, apoptotic signals are transducted by ATF6, IRE1 and PERK signaling pathways to induce myocytes apoptosis. Meanwhile, as a component of MAMs proteins, PERK also receives signals from ROS affecting MAMs. Thus, as PERK signaling pathway received double stimulation of ROS in ER and MAMs, PERK is proposed the major signaling pathway transducting apoptotic signals in ROS- mediated ER stress- induced cell apoptosis in DCM. (Non-specific or cross- talk signaling transduction by ER stress sensors is not shown in this figure).
